# Asymptomatic bacteriuria
KEGG disease H01339
Category: Bacterial infectious disease

The term asymptomatic bacteriuria is generally used to distinguish colonization from infection and to emphasize that the presence of bacteria at mucosal surfaces does not always cause symptoms and tissue damage. Asymptomatic bacteriuria has been attracting attention as a model to study mechanisms underlying the development of commensalism. Escherichia coli strain 83972 was isolated from the urine of a Swedish patient who was colonized for at least 3 years without displaying clinical signs of a urinary tract infection.

Pathogens:
* Escherichia coli ABU 83972

Classification:
* Human diseases in ICD-11 classification > 16 Diseases of the genitourinary system > Diseases of the urinary system > Certain specified diseases of urinary system > GC08  Urinary tract infection, site not specified
* Genome-based classification of infectious diseases > Bacterial infections > Infections caused by enterobacteria

Cross-references:
* ICD-11: GC08.0
* MeSH: D001437
* MedlinePlus: 000520

References:
* Zdziarski J et al. Host imprints on bacterial genomes--rapid, divergent evolution in individual patients. PLoS Pathog 6:e1001078 (2010) doi:10.1371/journal.ppat.1001078
* Thompson MF et al. Experimental colonization of the canine urinary tract with the asymptomatic bacteriuria Escherichia coli strain 83972. Vet Microbiol 147:205-8 (2011) doi:10.1016/j.vetmic.2010.06.007
